A KEGG ortholog group

## Functional classification
* KEGG Orthology (KO) > Brite Hierarchies > Protein families: genetic information processing > Membrane trafficking
* KEGG Orthology (KO) > Brite Hierarchies > Protein families: signaling and cellular processes > Domain-containing proteins not elsewhere classified
* Membrane trafficking > Endosome - Golgi transport > Others > Others
* Domain-containing proteins not elsewhere classified > Pleckstrin homology (PH) domain-containing proteins > Other PH domain-containing proteins

This ortholog is pleckstrin homology domain-containing family A member 3.
KEGG ortholog K20313
Symbol: PLEKHA3, FAPP1

## Genes in model organisms
* Homo sapiens (human): PLEKHA3
* Mus musculus (house mouse): Plekha3
* Rattus norvegicus (rat): Plekha3
* Danio rerio (zebrafish): plekha3

## Cross-references
* GO: 0005545

## References
* Godi A et al. FAPPs control Golgi-to-cell-surface membrane traffic by binding to ARF and PtdIns(4)P. Nat Cell Biol 6:393-404 (2004) doi:10.1038/ncb1119
